Organism: Homo sapiens

## Subunits
BRCA1-associated RING domain protein 1 (BARD1, UniProt Q99728), EC 6.3.2.-. Probable E3 ubiquitin-protein ligase. The BRCA1-BARD1 heterodimer specifically mediates the formation of 'Lys-6'-linked polyubiquitin chains and coordinates a diverse range of cellular pathways such as DNA damage repair, ubiquitination and transcriptional regulation to maintain genomic stability. Plays a central role in the control of the cell cycle in response to DNA damage. Acts by mediating ubiquitin E3 ligase activity that is required for its tumor suppressor function. Also forms a heterodimer with CSTF1/CSTF-50 to modulate mRNA processing and RNAP II stability by inhibiting pre-mRNA 3' cleavage.
Breast cancer type 1 susceptibility protein (BRCA1, UniProt P38398), EC 6.3.2.-. E3 ubiquitin-protein ligase that specifically mediates the formation of 'Lys-6'-linked polyubiquitin chains and plays a central role in DNA repair by facilitating cellular responses to DNA damage. It is unclear whether it also mediates the formation of other types of polyubiquitin chains. The E3 ubiquitin-protein ligase activity is required for its tumor suppressor function. The BRCA1-BARD1 heterodimer coordinates a diverse range of cellular pathways such as DNA damage repair, ubiquitination and transcriptional regulation to maintain genomic stability. Regulates centrosomal microtubule nucleation. Required for normal cell cycle progression from G2 to mitosis. Required for appropriate cell cycle arrests after ionizing irradiation in both the S-phase and the G2 phase of the cell cycle. Involved in transcriptional regulation of P21 in response to DNA damage. Required for FANCD2 targeting to sites of DNA damage. May function as a transcriptional regulator. Inhibits lipid synthesis by binding to inactive phosphorylated ACACA and preventing its dephosphorylation. Contributes to homologous recombination repair (HRR) via its direct interaction with PALB2, fine-tunes recombinational repair partly through its modulatory role in the PALB2-dependent loading of BRCA2-RAD51 repair machinery at DNA breaks. Component of the BRCA1-RBBP8 complex which regulates CHEK1 activation and controls cell cycle G2/M checkpoints on DNA damage via BRCA1-mediated ubiquitination of RBBP8.
Ubiquitin-conjugating enzyme E2 D3 (UBE2D3, UniProt P61077), EC 6.3.2.19. Accepts ubiquitin from the E1 complex and catalyzes its covalent attachment to other proteins. In vitro catalyzes 'Lys-11'-, as well as 'Lys-48'-linked polyubiquitination. Cooperates with the E2 CDC34 and the SCF(FBXW11) E3 ligase complex for the polyubiquitination of NFKBIA leading to its subsequent proteasomal degradation. Acts as an initiator E2, priming the phosphorylated NFKBIA target at positions 'Lys-21' and/or 'Lys-22' with a monoubiquitin. Ubiquitin chain elongation is then performed by CDC34, building ubiquitin chains from the UBE2D3-primed NFKBIA-linked ubiquitin. Acts also as an initiator E2, in conjunction with RNF8, for the priming of PCNA. Monoubiquitination of PCNA, and its subsequent polyubiquitination, are essential events in the operation of the DNA damage tolerance (DDT) pathway that is activated after DNA damage caused by UV or chemical agents during S-phase. Associates with the BRCA1/BARD1 E3 ligase complex to perform ubiquitination at DNA damage sites following ionizing radiation leading to DNA repair. Targets DAPK3 for ubiquitination which influences promyelocytic leukemia protein nuclear body (PML-NB) formation in the nucleus. In conjunction with the MDM2 and TOPORS E3 ligases, functions ubiquitination of p53/TP53. Supports NRDP1-mediated ubiquitination and degradation of ERBB3 and of BRUCE which triggers apoptosis. In conjunction with the CBL E3 ligase, targets EGFR for polyubiquitination at the plasma membrane as well as during its internalization and transport on endosomes. In conjunction with the STUB1 E3 quality control E3 ligase, ubiquitinates unfolded proteins to catalyze their immediate destruction (By similarity).

Enzyme or complex: BRCA1-BARD1-UbcH5c complex